Organism: Homo sapiens
Source: CollecTRI2
Regulator class: DNA-binding transcription factor
Content: signed links from curated resources and from text mining of abstracts (ExTRI2); counts in brackets are statements of an increase or a decrease

Targets with no sign in the literature, given a positive sign by the database's default rules (2):
- S100A8 (S100 calcium binding protein A8): ExTRI2; PMID 36155972
- S100A9 (S100 calcium binding protein A9): ExTRI2; PMID 36155972

Regulator: ZBTB40 (zinc finger and BTB domain containing 40)
